Text mining of the figure suggests these Homo sapiens genes: RAC1, PDK1, MAP2K6

Caption: Molecular mechanisms of herpesvirus-induced carcinogenesis. Shown is a graphical representation of the key mediators of the Ras/Raf/MEK/ERK pathway. The known interactions between herpesviruses and proteins of this pathway are indicated by green arrows (activation) or red T-bars (inhibition). Cytomegalovirus (CMV) has been shown to bind to and activate tyrosine kinase receptors such as epidermal growth factor receptor (EGFR). While human herpesviruses (HHV) 6 and 7 inhibit rat sarcoma (RAS) bound to guanosine triphosphate (RAS-GTP), herpes simplex viruses 1 and 2 (HSV1/2), Kaposi sarcoma-associated herpesvirus (KSHV) and Epstein–Barr virus (EBV) all activate RAS-GTP. In addition, KSHV activates extracellular signal-regulated kinases 1/2 (ERK1/2), phosphoinositide 3-kinase (PI3K) and p38 mitogen-activated protein kinase (MAPK). EBV also activates PI3K as well as meiosis-specific kinases MEK1/2 and HSV1/2 activate rat fibrosarcoma (RAF). Although an association of varicella zoster virus (VZV, also known as HHV3) with cancer is not established, it has been shown to be capable of transforming cells in vitro and to activate dual specificity mitogen-activated protein kinase 6 (MAP2K6). Through these manipulations of the pathway, the processes of apoptosis, cell survival and proliferation are deregulated, contributing to carcinogenesis. Figure adapted from Filippakis et al. [], a review in which details can be found.
Paper: The Roles of the Virome in Cancer. Felix Broecker, et al. Microorganisms. 2021 Dec;9(12):2538. PMC8706120, F3
Pathway figure: Roles of the Virome in Cancer
